MNXR183853: cholesterol 24-hydroxylase

Reaction: (24S)-hydroxycholesterol (MNXM1103818) + Flavin (MNXM729101) + H2O (WATER) = cholesterol (MNXM726122) + Reduced flavin (MNXM728242) + O2 (MNXM735438)
Not balanced or not checked.
Compounds:
- (24S)-hydroxycholesterol (MNXM1103818; chebi:34310), C27H46O2, charge 0, SMILES CC(C)[C@@H](O)CC[C@@H](C)[C@H]1CC[C@H]2[C@@H]3CC=C4C[C@@H](O)CC[C@]4(C)[C@H]3CC[C@]12C
- Flavin (MNXM729101; seedM:cpd11630), C12H9N4O2*, charge 0, SMILES [*]N1C2=CC(C)=C(C)C=C2N=C2C(=O)NC(=O)N=C21
- H2O (WATER; mnx:WATER), H2O, charge 0, SMILES [H]O[H]
- cholesterol (MNXM726122; chebi:16113), C27H46O, charge 0, SMILES CC(C)CCC[C@@H](C)[C@H]1CC[C@H]2[C@@H]3CC=C4C[C@@H](O)CC[C@]4(C)[C@H]3CC[C@]12C
- Reduced flavin (MNXM728242; seedM:cpd21035), C12H11N4O2*, charge 0, SMILES [*]N1C2=CC(C)=C(C)C=C2NC2C(=O)NC(=O)N=C21
- O2 (MNXM735438; chebi:15379), O2, charge 0, SMILES O=O
EC numbers: 1.14.14.25 (cholesterol 24-hydroxylase)

The same reaction in each source database:
- ModelSEED rxn41092: O2 + Cholesterol + Reduced flavin = H2O + H+ + Cerebrosterol + Flavin
